Organism: Rhizobium meliloti (strain 1021) (Ensifer meliloti) (Sinorhizobium meliloti)

Sub-pathway: glutathione from L-cysteine and L-glutamate
Step 2 of 2: Glutathione synthetase, gene gshB (R00338), UniProt Q92SN3, EC 6.3.2.3
  gamma-L-glutamyl-L-cysteine + glycine + ATP = glutathione + ADP + phosphate + H(+) [RHEA:13557]
  Cofactors: Mg(2+), Mn(2+)
  Evidence for the pathway: by sequence model

Pathway: glutathione biosynthesis (sulfur metabolism) in Rhizobium meliloti (strain 1021) (Ensifer meliloti) (Sinorhizobium meliloti).
